Compound: Retrorsine
KEGG compound C10364

Properties:
Formula: C18H25NO6
Exact mass: 351.1682
Mol weight: 351.39

Classification:
Phytochemical compounds > Alkaloids > Alkaloids derived from ornithine > Pyrrolizidine alkaloids

Cross-references:
CAS: 480-54-6
PubChem: 12550
KNApSAcK: C00002109
NIKKAJI: J12.337D
